Text mining of the figure suggests these Homo sapiens genes: LPRS, CTNNB1, APC, GSK3B, LEP, LPRS6

Caption: The canonical pathway of Wnt signaling.
Paper: Wnt/β-Catenin Signaling as a Driver of Hepatocellular Carcinoma Progression: An Emphasis on Molecular Pathways. Mahshid Deldar Abad Paskeh, et al. J Hepatocell Carcinoma. 2021;8:1415-1444. PMC8630469, F1
Pathway figure: Wnt/Beta-Catenin Signaling as a Driver of Hepatocellular Carcinoma Progression: An Emphasis on Molecular Pathways
